Organism: Aspergillus terreus (strain NIH 2624 / FGSC A1156)

Sub-pathway: FMN from riboflavin (ATP route)
Step 1 of 1: Riboflavin kinase, gene fmn1, UniProt Q0CHR1, EC 2.7.1.26
  riboflavin + ATP = FMN + ADP + H(+) [RHEA:14357]
  Cofactors: Zn(2+), Mg(2+)
  Function: Catalyzes the phosphorylation of riboflavin (vitamin B2) to form flavin mononucleotide (FMN) coenzyme.

Pathway: FMN biosynthesis (cofactor biosynthesis) in Aspergillus terreus (strain NIH 2624 / FGSC A1156).
